# LKB1-STRAD-MO25 serine/threonine protein kinase complex, CAB39L-STRADB variant
Organism: Homo sapiens
Complex Portal accession: CPX-2869
Also called: STK11:MO25:STRAD complex
Assembly: Heterotrimer

Directly phosphorylates adenosine monophosphate-activated protein kinase (AMPK) family members on the T-loop thereby activating them. Couples cellular growth and division to the availability of cellular energy. by activating the AMP kinases when energy levels are low, inhibiting signalling pathways that promote proliferation.

Properties: STRADB binds to STK11/LKB1 as a pseudo-substrate in an active conformation stabilized by CAB39L/MO25 and ATP. The pseudokinase domain of STRADA binds to the kinase domain of STK11. The horseshoe-shaped CAB39L acts as a scaffold for assembly of the heterotrimer, by binding both STK11 and STRADB through highly conserved residues on the concave face of its helical repeats The binding of CAB39L to STK11 positions the STK11 activation loop in an optimally active conformation competent for phosphorylating substrates. RAS/SKP2 (Q13309)-mediated K63-linked polyubiquitination of STK11 also regulates STK11 activity by maintaining the integrity of the LKB1-STRAD-MO25 complex. CAB39L and STRADB anchor LKB1 in the cytoplasm, excluding it from the nucleus.

Gene Ontology: protein serine/threonine kinase activity (GO:0004674); cytoplasm (GO:0005737); serine/threonine protein kinase complex (GO:1902554)

Components:
1. STK11 (Serine/threonine-protein kinase STK11, UniProt Q15831), 1 copy
2. STRADB (STE20-related kinase adapter protein beta, UniProt Q9C0K7), 1 copy
3. CAB39L (Calcium-binding protein 39-like, UniProt Q9H9S4), 1 copy

Disease: A germ cell tumor arising from the testis. Representative examples include teratoma, seminoma, embryonal carcinoma, and yolk sac tumor [EFO:1000566].; Peutz-Jeghers syndrome (PJS) is an inherited gastrointestinal disorder characterized by development of characteristic hamartomatous polyps throughout the gastrointestinal (GI) tract, and by mucocutaneous pigmentation. PJS carries a considerably increased risk of GI and extra-GI malignancies. [MONDO:0008280]
EC: 2.7.11.1
Rhea reactions: RHEA:17989, RHEA:46608
Reactome: R-HSA-380967
hu.MAP: huMAP3_01132.1
Evidence: biological system reconstruction evidence based on paralogy evidence used in manual assertion (ECO:0005546)
References: PMID 19892943